Relations of Homo sapiens CIC in Comparative Toxicogenomics Database, through Pathway Commons
Pathway Commons computed the links between genes from records about chemicals. Many just mean that two genes share a chemical or a treatment in the cited papers.

CIC is affected by 2-methylcholine [PMID 21179406]; CGP 52608 [PMID 28238834]; FR900359 [PMID 37730182]; N(alpha)-methyl-L-tryptophan [PMID 31054353]; Resveratrol [PMID 23557933]; Zinc deficiency [PMID 22171008]; aristolochic acid A [PMID 33212167]; atrazine [PMID 22378314]; benzo[a]pyrene [PMID 27901495]; caffeine [PMID 35688186]; cisplatin [PMID 27594783]; dicrotophos [PMID 28302478]; doxorubicin [PMID 29803840]; ozone [PMID 35430440]; quercetin [PMID 35688186]; sunitinib [PMID 31533062]; temozolomide [PMID 31758290]; valproic acid [PMID 29154799].
CIC is in a complex with RORA.